# UDP-L-rhamnose:flavanone-7-O-glucoside 2''-O-alpha-L-rhamnosyltransferase
KEGG reaction R06820

[Equation]
Naringenin 7-O-beta-D-glucoside + UDP-L-rhamnose <=> Naringin + UDP

[Compounds]
- UDP (C00015, C9H14N2O12P2)
- UDP-L-rhamnose (C02199, C15H24N2O16P2)
- Naringenin 7-O-beta-D-glucoside (C09099, C21H22O10)
- Naringin (C09789, C27H32O14)

[Substrate-product pairs]
- UDP / UDP-L-rhamnose (RC00005)
- Naringenin 7-O-beta-D-glucoside / Naringin (RC00049)

[Pathways]
- Flavonoid biosynthesis (map00941)
- Metabolic pathways (map01100)

[Enzymes]
- flavanone 7-O-glucoside 2''-O-beta-L-rhamnosyltransferase (EC 2.4.1.236)

[Orthologs]
- flavanone 7-O-glucoside 2''-O-beta-L-rhamnosyltransferase (C12RT1, K13080)

[Comment]
- flavanone 7-O-glucoside 2''-O-beta-L-rhamnosyltransferase
